Reaction: Mycoredoxins + arseno-mycothiol = S-mycothiol-L-cysteine residue + arsenite
Not balanced or not checked.
Compounds:
- Mycoredoxins (MNXM12303; seedM:cpd27542)
- arseno-mycothiol (MNXM3916; chebi:59655), C17H29AsN2O15S, charge -2, SMILES CC(=O)N[C@@H](CS[As](=O)([O-])[O-])C(=O)N[C@H]1[C@@H](O[C@@H]2[C@H](O)[C@H](O)[C@@H](O)[C@H](O)[C@H]2O)O[C@H](CO)[C@@H](O)[C@@H]1O
- S-mycothiol-L-cysteine residue (MNXM12307; chebi:138035), C20H33N3O13S2*2, charge 0, SMILES [*]N[C@@H](CSSC[C@H](NC(C)=O)C(=O)N[C@H]1[C@@H](O[C@@H]2[C@H](O)[C@H](O)[C@@H](O)[C@H](O)[C@H]2O)O[C@H](CO)[C@@H](O)[C@@H]1O)C([*])=O
- arsenite (MNXM739272; chebi:29242), H2AsO3, charge -1, SMILES [H]O[As]([O-])O[H]

The same reaction in each source database:
- ModelSEED: arseno-mycothiol + Mycoredoxins = Arsenite + Mycothiol-mycoredoxin-mixed-disulfides

Names: mycoredoxin; Mrx1; MrxI; RXN-11189.c; arseno-mycothiol:mycoredoxin oxidoreductase
EC numbers: 1.20.4.3 (mycoredoxin)
Source identifiers: ModelSEED rxn21473
MetaNetX MNXR175954
